Arl6 (MGI:MGI:1927136)
GO-CAM causal activity model. Organism: Mus musculus.

Annotated activities:
- Arl6 has GTP binding [sequence similarity: PMID 10508919]
- Arl6 has NAD+-protein mono-ADP-ribosyltransferase activity [sequence similarity: PMID 10508919]
- Arl6 acts causally upstream of or within Ras protein signal transduction [sequence similarity: PMID 10508919]
- Arl6 acts causally upstream of or within retina layer formation [mutant phenotype: PMID 20333246]
- Arl6 acts causally upstream of or within regulation of smoothened signaling pathway (occurs in fibroblast) [mutant phenotype: PMID 22139371]
- Arl6 acts causally upstream of or within retina layer formation (occurs in retina) [mutant phenotype: PMID 22139371]
- Arl6 acts causally upstream of or within brain development (occurs in brain) [mutant phenotype: PMID 22139371]
- Arl6 acts causally upstream of or within protein transport from ciliary membrane to plasma membrane (occurs in fibroblast; primary input Shh) [mutant phenotype: PMID 22139371]
- Arl6 acts causally upstream of or within cilium assembly (occurs in seminiferous tubule) [mutant phenotype: PMID 22139371]
- Arl6 acts causally upstream of or within protein localization to cilium [sequence orthology: GO_REF:0000008]
- Arl6 has protein binding; input Arl6ip1 [physical interaction: PMID 10508919]
- Arl6 has protein binding; input Atl2 [physical interaction: PMID 10508919]
- Arl6 has protein binding; input Arl6ip6 [physical interaction: PMID 10508919]
- Arl6 has protein binding; input Arl6ip4 [physical interaction: PMID 10508919]
- Arl6 has protein binding; input Arl6ip5 [physical interaction: PMID 10508919]
Other statements:
- Arl6 (located in cilium) [sequence orthology: GO_REF:0000008]
- Arl6 (located in cytoplasm) [direct assay: PMID 10508919]
- Arl6 (located in cytosol (part of testis)) [direct assay: PMID 22139371]
- Arl6 (located in membrane (part of testis)) [direct assay: PMID 22139371]
- Arl6 (located in membrane) [direct assay: PMID 10508919]